lactose / melibiose:H+ symporter LacY (Lactose permease, lacY, UniProt P02920)

Organism: Escherichia coli K-12

Function:
Involved in transport. Responsible for transport of beta-galactosides into the cell, with the concomitant import of a proton (symport system).

Transport:
α-Lactose: Periplasmic Space => Cytosol; Hydrogen Ion: Periplasmic Space => Cytosol (Active); transporter in Inner Membrane
α-Lactose: Extracellular Space => Periplasmic Space; transporter in Outer Membrane

Reactions it takes part in:
Lactose permease => lactose / melibiose:H+ symporter LacY